Organism: Homo sapiens

Regulation collected from pathway and interaction resources:
Signalling regulators without a cited paper, each activates [this complex]: SMO [KEGG-MEDICUS]

Intercellular roles and location: intracellular, plasma membrane, transmembrane

Target: EVC+SMO
Identifier: complex of P57679_Q99835